Complex: Camalexin biosynthetic metabolon complex
Organism: Arabidopsis thaliana
Complex Portal accession: CPX-2833

Required for the biosynthesis of camalexin (3-thiazol-2-yl-indole, CHEBI:22990), a phytoalexin defense compound, from tryptophan. CYP79B2 converts tryptophan to indole-3-acetaldoxime, CYP71A13 then catalyzes the conversion of indole-3-acetaldoxime to indole-3-acetonitrile (IAN). The glutathionylation of IAN (GS-IAN) is driven by GSTU4, GS-IAN is converted to Cys(IAN), a process involving GPP1 (F4JTE7) which is recruited to this complex. CYP71B15 catalyzes two reactions, the formation of dihydrocamalexate from a indole-3-acetonitrile-cysteine conjugate and the oxidative decarboxylation of dihydrocamalexate which is the final step in camalexin biosynthesis. ATR is required for electron transfer from NADP to cytochrome P450. Camalexin has anti bacterial and anti-fungal pathogen properties.

Properties: The P450 enzymes are bound to ER membranes with their catalytic centers facing the cytosolic side.

Gene Ontology: indoleacetaldoxime dehydratase activity (GO:0047720); glutathione transferase activity (GO:0004364); dihydrocamalexic acid decarboxylase activity (GO:0010298); NADPH-hemoprotein reductase activity (GO:0003958); defense response (GO:0006952); oxidoreductase activity, acting on paired donors, with incorporation or reduction of molecular oxygen, NAD(P)H as one donor, and incorporation of one atom of oxygen (GO:0016709); camalexin biosynthetic process (GO:0010120); catalytic complex (GO:1902494); membrane (GO:0016020)

Components:
- heme (CHEBI:30413)
- FAD(3-) (CHEBI:57692)
- FMN(3-) (CHEBI:58210)
- CYP71A12 (Cytochrome P450 71A12, UniProt O49340)
- CYP71A13 (Indoleacetaldoxime dehydratase, UniProt O49342)
- CYP79B2 (Tryptophan N-monooxygenase 1, UniProt O81346)
- CYP71B15 (Bifunctional dihydrocamalexate synthase/camalexin synthase, UniProt Q9LW27)
- ATR1 (NADPH--cytochrome P450 reductase 1, UniProt Q9SB48)
- GSTU4 (Glutathione S-transferase U4, UniProt Q9ZW27)

EC: 4.99.1.6, 1.14.19.52, 2.5.1.18, 1.6.2.4, 1.14.14.156
Rhea reactions: RHEA:23156, RHEA:52776, RHEA:24040, RHEA:16437, RHEA:33279
Evidence: biological system reconstruction evidence based on inference from background scientific knowledge used in manual assertion (ECO:0005547)
References: PMID 31511315